Set: METHIONINE_SALVAGE_PATHWAY
Species: Arabidopsis thaliana
Database: PlantGSEA
Description: methionine salvage pathway
Collection: other

Genes (15):
- ACS8 (1-amino-cyclopropane-1-carboxylate synthase 8)
- SAM1 (S-adenosylmethionine synthetase 1)
- MTN1 (methylthioadenosine nucleosidase 1)
- ACS11 (1-aminocyclopropane-1-carboxylate synthase 11)
- MTO3 (S-adenosylmethionine synthetase family protein)
- ACS5 (ACC synthase 5)
- MAT3 (methionine adenosyltransferase 3)
- ACS7 (1-amino-cyclopropane-1-carboxylate synthase 7)
- ACS9 (1-aminocyclopropane-1-carboxylate synthase 9)
- SAM-2 (S-adenosylmethionine synthetase 2)
- ACS6 (1-aminocyclopropane-1-carboxylic acid (acc) synthase 6)
- ACS4 (1-aminocyclopropane-1-carboxylate synthase 4)
- ACS2 (1-amino-cyclopropane-1-carboxylate synthase 2)
- AT4G34840 (Phosphorylase superfamily protein)
- MTK (S-methyl-5-thioribose kinase)
